Organism: Streptococcus agalactiae serotype Ia (strain ATCC 27591 / A909 / CDC SS700)

Member: Uronate isomerase, gene uxaC (SAK_0827), UniProt Q3K204, EC 5.3.1.12
  D-glucuronate = D-fructuronate [RHEA:13049]
  aldehydo-D-galacturonate = keto-D-tagaturonate [RHEA:27702]
  Evidence for the pathway: by sequence model
Member: Mannonate dehydratase, gene uxuA (SAK_0828), UniProt Q3K203, EC 4.2.1.8
  D-mannonate = 2-dehydro-3-deoxy-D-gluconate + H2O [RHEA:20097]
  Cofactors: Fe(2+), Mn(2+)
  Function: Catalyzes the dehydration of D-mannonate.
  Evidence for the pathway: by sequence model

Pathway: pentose and glucuronate interconversion (carbohydrate metabolism) in Streptococcus agalactiae serotype Ia (strain ATCC 27591 / A909 / CDC SS700).
